Inhibition of Plxna2 leads to Overexpression of rasl11b
Key event relationship 2403, AOP-Wiki
Upstream event: Inhibition of Plxna2
Downstream event: Overexpression of rasl11b

Taxa (evidence): zebrafish (high)
Life stages: Larvae (high)
Sex: Unspecific (high)

Part of:
- Inhibition of Fyna leading to increased mortality via decreased eye size (Microphthalmos) (AOP 399)

Description:
Inhibition of Plxna2 activity leads to overexpression of rasl11b.

Weight of evidence:
Plexins (Plxns) are semaphorin (Sema) receptors that play important signaling roles, particularly in the developing nervous system and vasculature. It is known that Plexins have an intracellular split GAP (GTPase activating protein) domain that can regulate Ras-family small GTPases (Negishi et al., 2005; Pasterkamp, 2005). Small GTPases act as molecular switches: “on” when GTP-bound, and “off” when GDP-bound (Bos et al., 2007). GAPs increase GTP hydrolysis and thereby increase the “off,” GDP-bound form of the protein. Plxn intracellular GAP domains are inactive when Plxns are in inactive, open conformations. Upon Sema binding, PlxnAs undergo a conformational change, which forms an active GAP domain, in addition to activating downstream effector proteins (He et al., 2009). Phosphorylation is one of the fundamental mechanisms of cell signaling and regulation of cell growth, proliferation, differentiation, metabolism, neural function, etc (Hanrs & Hunter, 1995; Johnson & Lewis, 2010; Mellado et al., 2001). Therefore, phosphorylation of tyrosines in the intracellular domain of plex-ins could determine or modify their interactions with additional signal transducers (Franco & Luca Tamagnone, 2008).
Rasl11b is negatively regulated downstream of Sema6a/Plxna2 signaling and when overexpressed, decreases RPC proliferation and eye size (Emerson et al., 2017). Rasl11b is a member of the small GTPase protein family with a high degree of similarity to RAS proteins (Stolle et al., 2007). The Rasl11b protein is highly conserved among vertebrates, sharing on average 94% homology with its mammalian orthologues (Pézeron et al., 2008). Ras proteins are well known to be involved in the mitogen-activated protein kinase (MAPK) pathway, therefore, it is hypothesized that Rasl11b acts as a negative regulator of MAPK by outcompeting Ras for its effectors such as Raf, leading to decreases in RPC proliferation seen in morphant embryos (Emerson et al., 2017).

Biological plausibility:
Rasl11b is negatively regulated downstream of Sema6a/Plxna2 signaling and when overexpressed, decreases retinal precursor cells proliferation and eye size (Emerson et al., 2017).
Microarray analysis using RNA extracted from 18 somite zebrafish embryos deficient in either Sema6a or Plxna2 has enabled the identification of several downstream transcriptional targets of Sema6a/Plxna2 signaling during early stages of neuronal development. Further characterization of one of these genes, RAS-like, family 11, member B (rasl11b), revealed its role in regulating retinal progenitor cell (RPC) proliferation. Microarray results indicated that rasl11b has a 2.18 log-fold change (logFC) in sema6a morphants and a 1.58 logFC in plxna2 morphants (Emerson et al., 2017). The microarray results were confirmed in independent experiments, using RT-PCR as readout (Emerson et al., 2017).

Empirical evidence:
No data.

Uncertainties and inconsistencies:
No known inconsistencies.

Known modulating factors:
No data.

Quantitative understanding:
No data.

Response-response relationship:
No data.

Time scale:
No data.

Feedback loops:
No data.

Taxonomic applicability:
The relationships described herein have been primarily established in zebrafish models (Emerson et al., 2017; St. Clair et al., 2018).

References:
Bos, J. L., Rehmann, H., & Wittinghofer, A. (2007). GEFs and GAPs: Critical Elements in the Control of Small G Proteins (DOI:10.1016/j.cell.2007.05.018). Cell, 130(2), 385. https://doi.org/10.1016/j.cell.2007.07.001
Emerson, S. E., St. Clair, R. M., Waldron, A. L., Bruno, S. R., Duong, A., Driscoll, H. E., Ballif, B. A., McFarlane, S., & Ebert, A. M. (2017). Identification of target genes downstream of semaphorin6A/PlexinA2 signaling in zebrafish. Developmental Dynamics, 246(7), 539–549. https://doi.org/10.1002/dvdy.24512
Franco, M., & Luca Tamagnone, &. (2008). review Tyrosine phosphorylation in semaphorin signalling: shifting into overdrive. EMBO Reports, 9, 865–871. https://doi.org/10.1038/embor.2008.139
Hanrs, S. K., & Hunter, T. (1995). The eukaryotic protein kinase superfamily: idnase. (catalytic) domain structure and classification. https://doi.org/10.1096/fasebj.9.8.7768349
He, H., Yang, T., Terman, J. R., Zhang, X., & Kuriyan, J. (2009). Crystal structure of the plexin A3 intracellular region reveals an autoinhibited conformation through active site sequestration. https://doi.org/https://doi.org/10.1073/pnas.0906923106
Johnson, L. N., & Lewis, R. J. (2010). ChemInform Abstract: Structural Basis for Control by Phosphorylation. ChemInform, 32(40), no--no. https://doi.org/10.1002/chin.200140284
Mellado, M., Rodríguez-Frade, J. M., Mañes, S., & Martínez-A., C. (2001). Chemokine signaling and functional responses: The role of receptor dimerization and TK pathway activation. Annual Review of Immunology, 19, 397–421. https://doi.org/10.1146/annurev.immunol.19.1.397
Negishi, M., Oinuma, I., & Katoh, H. (2005). Plexins: Axon guidance and signal transduction. Cellular and Molecular Life Sciences, 62(12), 1363–1371. https://doi.org/10.1007/s00018-005-5018-2
Pasterkamp, R. J. (2005). R-Ras fills another GAP in semaphorin signalling. Trends in Cell Biology, 15(2), 61–64. https://doi.org/10.1016/j.tcb.2004.12.005
Pézeron, G., Lambert, G., Dickmeis, T., Strä Hle, U., Dé, F., Rosa, R. M., & Mourrain, P. (2008). Rasl11b Knock Down in Zebrafish Suppresses One-Eyed-Pinhead Mutant Phenotype. PLoS ONE. https://doi.org/10.1371/journal.pone.0001434
St. Clair, R. M., Emerson, S. E., D’Elia, K. P., Marion, W. E., Schmoker, A. M., Ebert, A. M., & Ballif, B. A. (2018). Fyn-dependent phosphorylation of PlexinA1 and PlexinA2 at conserved tyrosines is essential for zebrafish eye development. FEBS Journal, 285(1), 72–86. https://doi.org/10.1111/febs.14313
Stolle, K., Schnoor, M., Fuellen, G., Spitzer, M., Cullen, P., & Lorkowski, S. (2007). Cloning, genomic organization, and tissue-specific expression of the RASL11B gene. Biochimica et Biophysica Acta - Gene Structure and Expression, 1769(7–8), 514–524. https://doi.org/10.1016/j.bbaexp.2007.05.005